Chorismate biosynthesis in Leptothrix cholodnii (strain ATCC 51168 / LMG 8142 / SP-6) (Leptothrix discophora (strain SP-6))

Class: Metabolic intermediate biosynthesis

Sub-pathway: chorismate from D-erythrose 4-phosphate and phosphoenolpyruvate
Step 3 of 7: 3-dehydroquinate dehydratase, gene aroQ (Lcho_0417), UniProt B1XX46, EC 4.2.1.10
  3-dehydroquinate = 3-dehydroshikimate + H2O [RHEA:21096]
  Function: Catalyzes a trans-dehydration via an enolate intermediate.
  Evidence for the pathway: by sequence model
Step 4 of 7: Shikimate dehydrogenase (NADP(+)), gene aroE (Lcho_2414), UniProt B1Y4W6, EC 1.1.1.25
  shikimate + NADP(+) = 3-dehydroshikimate + NADPH + H(+) [RHEA:17737]
  Evidence for the pathway: by sequence model
Step 7 of 7: Chorismate synthase, gene aroC (Lcho_1525), UniProt B1XWC5, EC 4.2.3.5
  5-O-(1-carboxyvinyl)-3-phosphoshikimate = chorismate + phosphate [RHEA:21020]
  Cofactors: FMNH2
  Evidence for the pathway: by sequence model
